# BRCA2
Organism: Homo sapiens

Complexes listed under this subunit:
- BRCA2 x7 [PDB; PDB:6hqu]
- BRCA2, PALB2 [PDB, hu.MAP3; PDB:3eu7]
- BRCA2 x2, DMC1 x2 [PDB; PDB:8qqe, PDB:8r2g]
- HSF2BP x4, BRCA2 x2 [PDB; PDB:7ldg, PDB:7bdx]